cep70 (ZFIN:ZDB-GENE-070705-311)
GO-CAM causal activity model. Organism: Danio rerio.

Annotated activities:
- cep70 acts causally upstream of or within cilium assembly [PMID 19254375]
- cep70 acts causally upstream of or within epithelial cilium movement involved in determination of left/right asymmetry [PMID 19254375]